Organism: Oryza sativa
Source: GreenCells
Tissue: tissue not stated

Published markers (2):
- LOC_Os03g60720: -; PCMDB
- LOC_Os07g31390: -; PCMDB

Cell type: Trichoblast, tissue not stated
